methyl 2-(2-acetoxy-6,7-dihydrothieno(3,2-c)pyridin-5(4H)-yl)-2-(2-chlorophenyl)acetate
Homo sapiens, Comparative Toxicogenomics Database, MeSH C574646

Methyl 2-(2-acetoxy-6,7-dihydrothieno(3,2-c)pyridin-5(4H)-yl)-2-(2-chlorophenyl)acetate results in decreased activity of protein:
- CYP2B6, CYP2C19, UGT1A6 (PMID 34910929)

Interactions in context:
- methyl 2-(2-acetoxy-6,7-dihydrothieno(3,2-c)pyridin-5(4H)-yl)-2-(2-chlorophenyl)acetate inhibits the reaction [CYP2B6 protein results in increased hydroxylation of Bupropion] (PMID 34910929)
- methyl 2-(2-acetoxy-6,7-dihydrothieno(3,2-c)pyridin-5(4H)-yl)-2-(2-chlorophenyl)acetate inhibits the reaction [CYP2C19 protein results in increased hydroxylation of Mephenytoin analog] (PMID 34910929)
- methyl 2-(2-acetoxy-6,7-dihydrothieno(3,2-c)pyridin-5(4H)-yl)-2-(2-chlorophenyl)acetate inhibits the reaction [UGT1A6 protein results in increased glucuronidation of N-acetylserotonin] (PMID 34910929)
